Cadmium (part 16 of 30)
Mus musculus, Comparative Toxicogenomics Database, MeSH D002104

- [Cadmium Chloride results in increased abundance of Cadmium] which results in increased expression of NLRX1 mRNA (PMID 37236586)
- [Cadmium Chloride results in increased abundance of Cadmium] which results in increased expression of NMD3 mRNA (PMID 37325564)
- [Cadmium Chloride results in increased abundance of Cadmium] which results in increased expression of NME2 mRNA (PMID 28111341)
- [Cadmium Chloride results in increased abundance of Cadmium] which results in increased expression of NME3 mRNA (PMID 37236586)
- [Cadmium Chloride results in increased abundance of Cadmium] which results in increased expression of NME4 mRNA (PMID 37236586)
- [Cadmium Chloride results in increased abundance of Cadmium] which affects the expression of NME7 mRNA (PMID 28111341)
- [Cadmium Chloride results in increased abundance of Cadmium] which results in increased expression of NMRK1 mRNA (PMID 37236586)
- [Cadmium Chloride results in increased abundance of Cadmium] which results in decreased expression of NNMT mRNA (PMID 37236586)
- [Cadmium Chloride results in increased abundance of Cadmium] which results in decreased expression of NOCT mRNA (PMID 37325564)
- [Cadmium Chloride results in increased abundance of Cadmium] which results in increased expression of NOD1 mRNA (PMID 37236586)
- [Cadmium Chloride results in increased abundance of Cadmium] which results in decreased expression of NOL8 mRNA (PMID 37236586)
- [Cadmium Chloride results in increased abundance of Cadmium] which results in decreased expression of NOP14 mRNA (PMID 37236586)
- [Cadmium Chloride results in increased abundance of Cadmium] which results in increased expression of NOP14 mRNA (PMID 37325564)
- [Cadmium Chloride results in increased abundance of Cadmium] which results in decreased expression of NOP2 mRNA (PMID 37236586)
- [Cadmium Chloride results in increased abundance of Cadmium] which results in decreased expression of NOP58 mRNA (PMID 37236586)
- [Cadmium Chloride results in increased abundance of Cadmium] which results in increased expression of NOP9 mRNA (PMID 37325564)
- [Cadmium Chloride results in increased abundance of Cadmium] which results in increased expression of NOS2 mRNA (PMID 32917723)
- [Cadmium Chloride results in increased abundance of Cadmium] which results in decreased expression of NOS3 mRNA (PMID 37236586)
- [Cadmium Chloride results in increased abundance of Cadmium] which results in increased expression of NOTCH1 mRNA (PMID 37236586)
- [Cadmium Chloride results in increased abundance of Cadmium] which results in increased expression of NOTCH2 mRNA (PMID 37236586)
- [Cadmium Chloride results in increased abundance of Cadmium] which results in decreased expression of NOTCH3 mRNA (PMID 37325564)
- [Cadmium Chloride results in increased abundance of Cadmium] which results in increased expression of NOTCH3 mRNA (PMID 37236586)
- [Cadmium Chloride results in increased abundance of Cadmium] which results in decreased expression of NOTUM mRNA (PMID 37236586)
- [Cadmium Chloride results in increased abundance of Cadmium] which results in increased expression of NOX4 mRNA (PMID 37236586)
- [Cadmium co-treated with Dietary Fats] results in increased expression of NOX4 protein (PMID 36084736)
- Palmitic Acid promotes the reaction [Cadmium results in increased expression of NOX4 protein] (PMID 36084736)
- phenyl-N-tert-butylnitrone inhibits the reaction [Palmitic Acid promotes the reaction [Cadmium results in increased expression of NOX4 protein]] (PMID 36084736)
- [Cadmium Chloride results in increased abundance of Cadmium] which results in decreased expression of NPAT mRNA (PMID 37236586)
- [Cadmium Chloride results in increased abundance of Cadmium] which results in increased expression of NPC2 mRNA (PMID 37236586)
- [Cadmium Chloride results in increased abundance of Cadmium] which results in increased expression of NPCD mRNA (PMID 28111341)
- [Cadmium Chloride results in increased abundance of Cadmium] which results in increased expression of NPEPL1 mRNA (PMID 37236586)
- [Cadmium Chloride results in increased abundance of Cadmium] which results in increased expression of NPHP3 mRNA (PMID 37236586)
- [Cadmium Chloride results in increased abundance of Cadmium] which affects the expression of NPLOC4 mRNA (PMID 28111341)
- [Cadmium Chloride results in increased abundance of Cadmium] which results in increased expression of NPM1 mRNA (PMID 28111341)
- [Cadmium Chloride results in increased abundance of Cadmium] which results in decreased expression of NPM3 mRNA (PMID 37236586)
- [Cadmium Chloride results in increased abundance of Cadmium] which results in decreased expression of NPNT mRNA (PMID 37236586)
- [[Cadmium Chloride results in increased abundance of Cadmium] which co-treated with Dietary Fats] results in increased expression of NPPA protein (PMID 30912652)
- [Cadmium co-treated with Dietary Fats] results in increased expression of NPPA mRNA (PMID 34875320)
- [Cadmium Chloride results in increased abundance of Cadmium] which results in increased expression of NPRL2 mRNA (PMID 37236586)
- [Cadmium Chloride results in increased abundance of Cadmium] which results in decreased expression of NPRL3 mRNA (PMID 28111341)
- [Tetradecanoylphorbol Acetate co-treated with [Cadmium Chloride results in increased abundance of Cadmium]] affects the expression of NPY1R mRNA (PMID 31904401)
- [Cadmium Chloride results in increased abundance of Cadmium] which results in decreased expression of NPY4R mRNA (PMID 28111341)
- [Cadmium Chloride results in increased abundance of Cadmium] which results in increased expression of NQO1 mRNA (PMID 33398418)
- Cadmium inhibits the reaction [beta-Naphthoflavone results in increased expression of NQO1 mRNA] (PMID 15337587)
- Cadmium promotes the reaction [Benzo(a)pyrene results in increased expression of NQO1 mRNA] (PMID 15337587)
- Cadmium promotes the reaction [Methylcholanthrene results in increased expression of NQO1 mRNA] (PMID 15337587)
- Cadmium promotes the reaction [Tetrachlorodibenzodioxin results in increased activity of NQO1 protein] (PMID 18474416)
- Cadmium promotes the reaction [Tetrachlorodibenzodioxin results in increased expression of NQO1 mRNA] (PMID 10972992, 15337587, 18474416)
- Cycloheximide inhibits the reaction [Cadmium results in increased expression of NQO1 mRNA] (PMID 18474416)
- sulforaphane inhibits the reaction [Cadmium results in increased expression of NQO1 protein] (PMID 30717178)
- sulforaphane promotes the reaction [Cadmium results in increased expression of NQO1 mRNA] (PMID 30029485)
- [Cadmium Chloride results in increased abundance of Cadmium] which results in increased expression of NR0B2 mRNA (PMID 37236586)
- fexaramine affects the reaction [Cadmium affects the expression of NR0B2 mRNA] (PMID 35934034)
- [Cadmium Chloride results in increased abundance of Cadmium] which results in increased expression of NR1D1 mRNA (PMID 37236586)
- [Cadmium Chloride results in increased abundance of Cadmium] which results in increased expression of NR1D2 mRNA (PMID 37236586)
- [Cadmium Chloride results in increased abundance of Cadmium] which results in increased expression of NR1H3 mRNA (PMID 37236586)
- [Cadmium Chloride results in increased abundance of Cadmium] which results in decreased expression of NR1H4 mRNA (PMID 37236586)
- fexaramine inhibits the reaction [Cadmium results in decreased expression of NR1H4 mRNA] (PMID 35934034)
- [Neomycin co-treated with Ampicillin co-treated with Vancomycin co-treated with Metronidazole] inhibits the reaction [Cadmium results in decreased expression of NR1H4 mRNA] (PMID 35934034)
- [Cadmium Chloride results in increased abundance of Cadmium] which results in decreased expression of NR1H5 mRNA (PMID 37236586)
- [Cadmium Chloride results in increased abundance of Cadmium] which results in increased expression of NR1I2 mRNA (PMID 37236586)
- [Cadmium Chloride results in increased abundance of Cadmium] which affects the expression of NR2C2AP mRNA (PMID 28111341)
- [Cadmium Chloride results in increased abundance of Cadmium] which results in decreased expression of NR2C2AP mRNA (PMID 37236586)
- [Cadmium Chloride results in increased abundance of Cadmium] which results in increased expression of NR2F6 mRNA (PMID 37236586)
- [Cadmium Chloride results in increased abundance of Cadmium] which affects the expression of NR3C2 mRNA (PMID 37236586)
- [Cadmium Chloride results in increased abundance of Cadmium] which results in increased expression of NR3C2 mRNA (PMID 37236586)
- [Cadmium Chloride results in increased abundance of Cadmium] which results in decreased expression of NRBP1 mRNA (PMID 37236586)
- [Cadmium Chloride results in increased abundance of Cadmium] which affects the expression of NRG4 mRNA (PMID 37236586)
- [Cadmium co-treated with Methimazole] results in decreased expression of NRGN mRNA (PMID 17408746)
- [Cadmium Chloride results in increased abundance of Cadmium] which results in decreased expression of NRIP1 mRNA (PMID 37236586)
- [Cadmium Chloride results in increased abundance of Cadmium] which results in decreased expression of NRP1 mRNA (PMID 37236586)
- [Cadmium Chloride results in increased abundance of Cadmium] which affects the expression of NRP2 mRNA (PMID 36114956)
- [Cadmium Chloride results in increased abundance of Cadmium] which results in decreased expression of NRP2 mRNA (PMID 37236586, 37325564)
- [Cadmium Chloride results in increased abundance of Cadmium] which results in increased expression of NRTN mRNA (PMID 37236586)
- [Cadmium Chloride results in increased abundance of Cadmium] which results in increased expression of NRXN2 mRNA (PMID 37236586)
- [Cadmium Chloride results in increased abundance of Cadmium] which results in increased expression of NRXN3 mRNA (PMID 37236586)
- [Cadmium Chloride results in increased abundance of Cadmium] which results in increased expression of NSA2 mRNA (PMID 37325564)
- [Cadmium Chloride results in increased abundance of Cadmium] which results in decreased expression of NSD2 mRNA (PMID 28111341, 37236586)
- [Cadmium Chloride results in increased abundance of Cadmium] which results in decreased expression of NSD3 mRNA (PMID 37236586)
- [Cadmium Chloride results in increased abundance of Cadmium] which results in increased expression of NSDHL mRNA (PMID 37236586)
- [Cadmium Chloride results in increased abundance of Cadmium] which results in decreased expression of NSFL1C mRNA (PMID 37236586)
- [Cadmium Chloride results in increased abundance of Cadmium] which results in decreased expression of NSMCE2 mRNA (PMID 37236586)
- [Cadmium Chloride results in increased abundance of Cadmium] which affects the expression of NSMF mRNA (PMID 37236586)
- [Cadmium Chloride results in increased abundance of Cadmium] which results in decreased expression of NSUN2 mRNA (PMID 37236586)
- [Cadmium Chloride results in increased abundance of Cadmium] which results in decreased expression of NSUN5 mRNA (PMID 37236586)
- [Cadmium Chloride results in increased abundance of Cadmium] which results in increased expression of NT5C1B mRNA (PMID 28111341)
- [Cadmium Chloride results in increased abundance of Cadmium] which results in decreased expression of NT5C2 mRNA (PMID 37236586)
- [Cadmium Chloride results in increased abundance of Cadmium] which results in decreased expression of NT5DC3 mRNA (PMID 37236586)
- [Cadmium Chloride results in increased abundance of Cadmium] which results in decreased expression of NT5E mRNA (PMID 37236586)
- [Cadmium Chloride results in increased abundance of Cadmium] which results in decreased expression of NT5M mRNA (PMID 37236586)
- [Cadmium Chloride results in increased abundance of Cadmium] which results in increased expression of NTAQ1 mRNA (PMID 37236586)
- [Cadmium Chloride results in increased abundance of Cadmium] which results in decreased expression of NTF3 mRNA (PMID 37236586)
- [Cadmium Chloride results in increased abundance of Cadmium] which results in decreased expression of NTF5 mRNA (PMID 37325564)
- [Tetradecanoylphorbol Acetate co-treated with [Cadmium Chloride results in increased abundance of Cadmium]] affects the expression of NTRK2 mRNA (PMID 31904401)
- [Cadmium Chloride results in increased abundance of Cadmium] which results in decreased expression of NTSR1 mRNA (PMID 37325564)
- [Cadmium Chloride results in increased abundance of Cadmium] which results in decreased expression of NUAK1 mRNA (PMID 37236586)
- [Cadmium Chloride results in increased abundance of Cadmium] which results in increased expression of NUAK2 mRNA (PMID 37236586)
- [Cadmium Chloride results in increased abundance of Cadmium] which results in decreased expression of NUBP2 mRNA (PMID 37236586)
- [Cadmium Chloride results in increased abundance of Cadmium] which results in decreased expression of NUCB2 mRNA (PMID 37236586)
- [Cadmium Chloride results in increased abundance of Cadmium] which results in decreased expression of NUCKS1 mRNA (PMID 37236586)
- [Cadmium Chloride results in increased abundance of Cadmium] which results in decreased expression of NUDC mRNA (PMID 37236586)
- [Cadmium Chloride results in increased abundance of Cadmium] which results in decreased expression of NUDCD1 mRNA (PMID 28111341)
- [Cadmium Chloride results in increased abundance of Cadmium] which results in increased expression of NUDT1 mRNA (PMID 37236586)
- [Cadmium Chloride results in increased abundance of Cadmium] which results in increased expression of NUDT13 mRNA (PMID 37236586)
- [Cadmium Chloride results in increased abundance of Cadmium] which results in decreased expression of NUDT19 mRNA (PMID 37236586)
- [Cadmium Chloride results in increased abundance of Cadmium] which results in decreased expression of NUDT4 mRNA (PMID 37236586)
- [Cadmium Chloride results in increased abundance of Cadmium] which results in increased expression of NUDT4 mRNA (PMID 37325564)
- [Cadmium Chloride results in increased abundance of Cadmium] which affects the expression of NUDT6 mRNA (PMID 28111341)
- [Cadmium Chloride results in increased abundance of Cadmium] which results in decreased expression of NUDT7 mRNA (PMID 37236586)
- [Cadmium Chloride results in increased abundance of Cadmium] which results in decreased expression of NUMA1 mRNA (PMID 37325564)
- [Cadmium Chloride results in increased abundance of Cadmium] which results in increased expression of NUP160 mRNA (PMID 28111341)
- [Cadmium Chloride results in increased abundance of Cadmium] which results in increased expression of NUP205 mRNA (PMID 37236586)
- [Cadmium Chloride results in increased abundance of Cadmium] which results in increased expression of NUP210 mRNA (PMID 37236586)
- [Cadmium Chloride results in increased abundance of Cadmium] which results in decreased expression of NUP214 mRNA (PMID 37236586)
- [Cadmium Chloride results in increased abundance of Cadmium] which results in decreased expression of NUP37 mRNA (PMID 37236586)
- [Cadmium Chloride results in increased abundance of Cadmium] which results in decreased expression of NUP50 mRNA (PMID 37236586)
- [Cadmium Chloride results in increased abundance of Cadmium] which results in increased expression of NUP58 mRNA (PMID 37236586)
- [Cadmium Chloride results in increased abundance of Cadmium] which results in decreased expression of NUP98 mRNA (PMID 37236586)
- [Cadmium Chloride results in increased abundance of Cadmium] which results in decreased expression of NUPR2 mRNA (PMID 37236586)
- [Cadmium Chloride results in increased abundance of Cadmium] which affects the expression of NUS1 mRNA (PMID 37236586)
- [Cadmium Chloride results in increased abundance of Cadmium] which results in decreased expression of NUSAP1 mRNA (PMID 28111341)
- [Cadmium Chloride results in increased abundance of Cadmium] which results in decreased expression of NXF1 mRNA (PMID 37236586, 37325564)
- [Cadmium Chloride results in increased abundance of Cadmium] which results in decreased expression of NXN mRNA (PMID 37325564)
- [Cadmium Chloride results in increased abundance of Cadmium] which results in increased expression of NXPE2 mRNA (PMID 37236586)
- [Cadmium Chloride results in increased abundance of Cadmium] which results in decreased expression of NXPE4 mRNA (PMID 37236586)
- [Tetradecanoylphorbol Acetate co-treated with [Cadmium Chloride results in increased abundance of Cadmium]] affects the expression of OAS1A mRNA (PMID 31904401)
- [Cadmium Chloride results in increased abundance of Cadmium] which results in decreased expression of OAS1B mRNA (PMID 37325564)
- [Cadmium Chloride results in increased abundance of Cadmium] which results in increased expression of OAS1B mRNA (PMID 37236586)
- [Tetradecanoylphorbol Acetate co-treated with [Cadmium Chloride results in increased abundance of Cadmium]] affects the expression of OAS1F mRNA (PMID 31904401)
- [Cadmium Chloride results in increased abundance of Cadmium] which results in decreased expression of OAS1G mRNA (PMID 37325564)
- [Cadmium Chloride results in increased abundance of Cadmium] which results in decreased expression of OAS2 mRNA (PMID 37236586)
- [Tetradecanoylphorbol Acetate co-treated with [Cadmium Chloride results in increased abundance of Cadmium]] affects the expression of OAS2 mRNA (PMID 31904401)
- [Tetradecanoylphorbol Acetate co-treated with [Cadmium Chloride results in increased abundance of Cadmium]] affects the expression of OASL2 mRNA (PMID 31904401)
- [Cadmium Chloride results in increased abundance of Cadmium] which results in decreased expression of OBSL1 mRNA (PMID 37325564)
- [Cadmium Chloride results in increased abundance of Cadmium] which results in decreased expression of OCEL1 mRNA (PMID 37236586)
- [Cadmium Chloride results in increased abundance of Cadmium] which results in increased expression of OCIAD2 mRNA (PMID 37236586)
- [Cadmium Chloride results in increased abundance of Cadmium] which affects the expression of OCLN protein (PMID 28119612)
- [Cadmium Chloride results in increased abundance of Cadmium] which results in increased expression of OCLN mRNA (PMID 37325564)
- Cadmium promotes the reaction [Dextran Sulfate results in decreased expression of OCLN mRNA] (PMID 32711312)
- Cadmium promotes the reaction [Dextran Sulfate results in decreased expression of OCLN protein] (PMID 32711312)
- Polydeoxyribonucleotides affects the reaction [[Cadmium Chloride results in increased abundance of Cadmium] which affects the expression of OCLN protein] (PMID 28119612)
- [TNF protein affects the susceptibility to Cadmium] which affects the expression of OCLN mRNA (PMID 31057027)
- [TNF protein affects the susceptibility to Cadmium] which affects the expression of OCLN protein (PMID 31057027)
- fexaramine inhibits the reaction [Cadmium results in decreased expression of OCLN1 mRNA] (PMID 35934034)
- [Cadmium Chloride results in increased abundance of Cadmium] which results in decreased expression of OGA mRNA (PMID 37236586)
- [Cadmium Chloride results in increased abundance of Cadmium] which results in increased oxidation of OGDH protein (PMID 30529385)
- [Cadmium Chloride results in increased abundance of Cadmium] which results in decreased expression of OGFOD2 mRNA (PMID 37236586, 37325564)
- [Cadmium Chloride results in increased abundance of Cadmium] which results in decreased expression of OGFR mRNA (PMID 37236586)
- [Cadmium Chloride results in increased abundance of Cadmium] which results in decreased expression of OGFRL1 mRNA (PMID 37236586)
- [Cadmium Chloride results in increased abundance of Cadmium] which results in decreased expression of OGG1 mRNA (PMID 37236586)
- [Cadmium Chloride results in increased abundance of Cadmium] which results in increased expression of OGT mRNA (PMID 37236586)
- [Cadmium Chloride results in increased abundance of Cadmium] which results in decreased expression of OIP5OS1 mRNA (PMID 37236586)
- [Cadmium Chloride results in increased abundance of Cadmium] which results in decreased expression of OLA1 mRNA (PMID 37236586)
- [Cadmium Chloride results in increased abundance of Cadmium] which results in increased expression of OLFM1 mRNA (PMID 37236586)
- [Cadmium Chloride results in increased abundance of Cadmium] which results in increased expression of OLFM3 mRNA (PMID 37236586)
- [Cadmium Chloride results in increased abundance of Cadmium] which results in increased expression of OLFML1 mRNA (PMID 37236586)
- [Tetradecanoylphorbol Acetate co-treated with [Cadmium Chloride results in increased abundance of Cadmium]] affects the expression of OLFML2A mRNA (PMID 31904401)
- [Cadmium Chloride results in increased abundance of Cadmium] which results in decreased expression of OLFML2B mRNA (PMID 37325564)
- [Cadmium Chloride results in increased abundance of Cadmium] which results in decreased expression of OMD mRNA (PMID 37236586)
- [Cadmium Chloride results in increased abundance of Cadmium] which results in increased expression of OMD mRNA (PMID 28111341)
- [Cadmium Chloride results in increased abundance of Cadmium] which results in decreased expression of OPA3 mRNA (PMID 28111341)
- [Cadmium Chloride results in increased abundance of Cadmium] which results in decreased expression of OPHN1 mRNA (PMID 37236586)
- [Cadmium Chloride results in increased abundance of Cadmium] which results in increased expression of OPLAH mRNA (PMID 37236586)
- [Cadmium Chloride results in increased abundance of Cadmium] which results in decreased expression of OPTC mRNA (PMID 28111341)
- [Cadmium Chloride results in increased abundance of Cadmium] which results in increased expression of OPTN mRNA (PMID 37236586)
- [Cadmium Chloride results in increased abundance of Cadmium] which results in increased expression of OR14J7 mRNA (PMID 28111341)
- [Tetradecanoylphorbol Acetate co-treated with [Cadmium Chloride results in increased abundance of Cadmium]] affects the expression of OR4D1 mRNA (PMID 31904401)
- [Cadmium Chloride results in increased abundance of Cadmium] which results in increased expression of OR5M3B mRNA (PMID 37236586)
- [Cadmium Chloride results in increased abundance of Cadmium] which results in decreased expression of ORC2 mRNA (PMID 37236586)
- [Cadmium Chloride results in increased abundance of Cadmium] which results in decreased expression of ORC5 mRNA (PMID 37236586)
- [Cadmium Chloride results in increased abundance of Cadmium] which results in increased expression of ORC5 mRNA (PMID 37325564)
- [Cadmium Chloride results in increased abundance of Cadmium] which results in decreased expression of ORC6 mRNA (PMID 28111341)
- [Cadmium Chloride results in increased abundance of Cadmium] which results in decreased expression of ORM1 mRNA (PMID 37236586)
- [Cadmium Chloride results in increased abundance of Cadmium] which results in increased expression of ORMDL1 mRNA (PMID 37236586)
- [Cadmium Chloride results in increased abundance of Cadmium] which results in decreased expression of ORMDL3 mRNA (PMID 37236586)
- [Cadmium Chloride results in increased abundance of Cadmium] which results in decreased expression of OS9 mRNA (PMID 37236586)
- [Cadmium Chloride results in increased abundance of Cadmium] which results in decreased expression of OSBP mRNA (PMID 37236586)
- [Cadmium Chloride results in increased abundance of Cadmium] which results in increased expression of OSBP2 mRNA (PMID 28111341)
- [Cadmium Chloride results in increased abundance of Cadmium] which results in increased expression of OSBPL5 mRNA (PMID 37236586)
- [Cadmium Chloride results in increased abundance of Cadmium] which results in decreased expression of OSBPL8 mRNA (PMID 28111341)
- [Cadmium Chloride results in increased abundance of Cadmium] which results in decreased expression of OSER1 mRNA (PMID 37236586)
- [Cadmium Chloride results in increased abundance of Cadmium] which results in increased expression of OSGEP mRNA (PMID 37236586)
- [Cadmium Chloride results in increased abundance of Cadmium] which results in increased expression of OSGIN1 mRNA (PMID 31614173, 37236586)
- [Cadmium Chloride results in increased abundance of Cadmium] which results in increased expression of OST4 mRNA (PMID 37236586)
- [Cadmium Chloride results in increased abundance of Cadmium] which results in increased expression of OSTF1 mRNA (PMID 37236586)
- [Cadmium Chloride results in increased abundance of Cadmium] which affects the expression of OTUD1 mRNA (PMID 37236586)
- [Cadmium Chloride results in increased abundance of Cadmium] which results in decreased expression of OTUD4 mRNA (PMID 37236586)
- [Cadmium Chloride results in increased abundance of Cadmium] which results in decreased expression of OTUD5 mRNA (PMID 37325564)
- [Cadmium Chloride results in increased abundance of Cadmium] which results in decreased expression of OTUD7B mRNA (PMID 28111341)
- [Cadmium Chloride results in increased abundance of Cadmium] which results in decreased expression of OVGP1 mRNA (PMID 37236586)
- [Cadmium Chloride results in increased abundance of Cadmium] which results in decreased expression of OVOL2 mRNA (PMID 37325564)
- [Cadmium Chloride results in increased abundance of Cadmium] which results in increased expression of OXNAD1 mRNA (PMID 37236586)
- [Cadmium Chloride results in increased abundance of Cadmium] which results in decreased expression of P2RX1 mRNA (PMID 37325564)
- [Cadmium Chloride results in increased abundance of Cadmium] which results in increased expression of P2RX7 mRNA (PMID 31614173)
- [Cadmium Chloride results in increased abundance of Cadmium] which results in decreased expression of P2RY10 mRNA (PMID 37236586)
- [Cadmium Chloride results in increased abundance of Cadmium] which results in decreased expression of P3H2 mRNA (PMID 37325564)
- CDN1163 inhibits the reaction [Cadmium results in increased expression of P4HB protein] (PMID 36983052)
- [Cadmium Chloride results in increased abundance of Cadmium] which results in increased expression of PABIR2 mRNA (PMID 37236586)
- [Cadmium Chloride results in increased abundance of Cadmium] which results in decreased expression of PABPC4 mRNA (PMID 28111341, 37236586)
- [Cadmium Chloride results in increased abundance of Cadmium] which affects the expression of PACS2 mRNA (PMID 28111341)
- [Cadmium Chloride results in increased abundance of Cadmium] which results in decreased expression of PACSIN1 mRNA (PMID 28111341)
- [Cadmium Chloride results in increased abundance of Cadmium] which results in increased expression of PACSIN1 mRNA (PMID 37325564)
- [Cadmium Chloride results in increased abundance of Cadmium] which results in increased expression of PACSIN2 mRNA (PMID 37236586)
- [Cadmium Chloride results in increased abundance of Cadmium] which results in increased expression of PACSIN3 mRNA (PMID 37236586)
- [Cadmium Chloride results in increased abundance of Cadmium] which results in decreased expression of PAFAH1B2 mRNA (PMID 37236586)
- [Cadmium Chloride results in increased abundance of Cadmium] which results in increased expression of PAFAH1B3 mRNA (PMID 37236586)
- [Cadmium Chloride results in increased abundance of Cadmium] which results in decreased expression of PAICS mRNA (PMID 37236586)
- [Cadmium Chloride results in increased abundance of Cadmium] which results in decreased expression of PAIP1 mRNA (PMID 37236586)
- [Cadmium Chloride results in increased abundance of Cadmium] which results in increased expression of PAIP2 mRNA (PMID 37236586)
- [Cadmium Chloride results in increased abundance of Cadmium] which results in decreased expression of PAK1IP1 mRNA (PMID 37236586)
- [Cadmium Chloride results in increased abundance of Cadmium] which results in increased expression of PAKAP mRNA (PMID 37236586)
- [Cadmium Chloride results in increased abundance of Cadmium] which results in decreased expression of PALB2 mRNA (PMID 37236586)
- [Cadmium Chloride results in increased abundance of Cadmium] which affects the expression of PALLD mRNA (PMID 37236586)
- [Cadmium Chloride results in increased abundance of Cadmium] which results in increased expression of PAN2 mRNA (PMID 37236586)
- [Cadmium Chloride results in increased abundance of Cadmium] which results in decreased expression of PAN3 mRNA (PMID 37236586)
- [Cadmium Chloride results in increased abundance of Cadmium] which results in increased expression of PANK2 mRNA (PMID 37236586)
- [Cadmium Chloride results in increased abundance of Cadmium] which results in increased expression of PAOX mRNA (PMID 37236586)
- [Cadmium Chloride results in increased abundance of Cadmium] which results in increased expression of PAPD4 mRNA (PMID 37325564)
- [Cadmium Chloride results in increased abundance of Cadmium] which results in decreased expression of PAPPA2 mRNA (PMID 37236586)
- [Tetradecanoylphorbol Acetate co-treated with [Cadmium Chloride results in increased abundance of Cadmium]] affects the expression of PAPSS2 mRNA (PMID 31904401)
- [Cadmium Chloride results in increased abundance of Cadmium] which results in increased expression of PAQR7 mRNA (PMID 37236586)
- [Cadmium Chloride results in increased abundance of Cadmium] which results in decreased expression of PAQR9 mRNA (PMID 37236586)
- [Cadmium Chloride results in increased abundance of Cadmium] which results in increased expression of PAQR9 mRNA (PMID 28111341)
- [Cadmium Chloride results in increased abundance of Cadmium] which results in increased expression of PARD3B mRNA (PMID 37236586)
- [Cadmium Chloride results in increased abundance of Cadmium] which results in increased expression of PARK7 mRNA (PMID 37236586)
- [1,2-bis(2-aminophenoxy)ethane-N,N,N',N'-tetraacetic acid co-treated with Egtazic Acid] inhibits the reaction [Cadmium results in increased cleavage of PARP1 protein] (PMID 29111403)
- 1,2-bis(2-aminophenoxy)ethane-N,N,N',N'-tetraacetic acid inhibits the reaction [Cadmium results in increased cleavage of PARP1 protein] (PMID 29111403)
- Acetylcysteine inhibits the reaction [[Cadmium Chloride results in increased abundance of Cadmium] which results in increased cleavage of PARP1 protein] (PMID 30796935)
